Pathway figure: Diversity in the synthesis of the universal tRNA modification t6A
Paper: Diversity of the biosynthesis pathway for threonylcarbamoyladenosine (t6A), a universal modification of tRNA. Patrick C Thiaville, et al. RNA Biol. 2014 Dec;11(12):1529-1539. PMC4615747, F1

Caption: Diversity in the synthesis of the universal tRNA modification t6A. Two types of enzymes families, TsaC (YrdC) and TsaC2 (Sua5) in Bacteria and Tcs1 (YrdC) and Tcs2 (Sua5) in Eukarya and Archaea, catalyze the formation of TC-AMP. TsaC2 and Tcs2 contain a TsaC-domain plus an additional C-terminal Sua5-domain. To transfer threonylcarbamoyl (TC) to tRNA, Bacteria require TsaBDE, while Archaea and Eukarya use the KEOPS complex composed of Tcs3 (Kae1), Tcs5 (Bud32), Tcs6 (Pcc1) and Tcs7 (Cgi121) proteins. Tcs8 (Gon7) is found exclusively in Fungi. Mitochondria use the nuclear encoded Tcs4 (Qri7) for transfer of the TC to tRNA. Colors represent homology and correspond with .
